Cholesterol metabolism in Mus musculus (Mouse)

Class: Steroid metabolism

Member: Cholesterol side-chain cleavage enzyme, mitochondrial, gene Cyp11a1, UniProt Q9QZ82, EC 1.14.15.6
  6 reduced [adrenodoxin] + cholesterol + 3 O2 + 6 H(+) => 4-methylpentanal + pregnenolone + 6 oxidized [adrenodoxin] + 4 H2O [RHEA:35739]
  2 reduced [adrenodoxin] + cholesterol + O2 + 2 H(+) => (22R)-hydroxycholesterol + 2 oxidized [adrenodoxin] + H2O [RHEA:34335]
  (22R)-hydroxycholesterol + 2 reduced [adrenodoxin] + O2 + 2 H(+) => (20R,22R)-20,22-dihydroxycholesterol + 2 oxidized [adrenodoxin] + H2O [RHEA:34339]
  (20R,22R)-20,22-dihydroxycholesterol + 2 reduced [adrenodoxin] + O2 + 2 H(+) => 4-methylpentanal + pregnenolone + 2 oxidized [adrenodoxin] + 2 H2O [RHEA:34343]
  Cofactors: heme
  Location: Mitochondrion inner membrane; Peripheral membrane protein
  Evidence for the pathway: by similarity
Member: Cytochrome P450 1A2, gene Cyp1a2, UniProt P00186, EC 1.14.14.1, 4.2.1.152
  an organic molecule + reduced [NADPH--hemoprotein reductase] + O2 => an alcohol + oxidized [NADPH--hemoprotein reductase] + H2O + H(+) [RHEA:17149]
  17beta-estradiol + reduced [NADPH--hemoprotein reductase] + O2 => 2-hydroxy-17beta-estradiol + oxidized [NADPH--hemoprotein reductase] + H2O + H(+) [RHEA:47212]
  17beta-estradiol + reduced [NADPH--hemoprotein reductase] + O2 => 4-hydroxy-17beta-estradiol + oxidized [NADPH--hemoprotein reductase] + H2O + H(+) [RHEA:47280]
  estrone + reduced [NADPH--hemoprotein reductase] + O2 => 2-hydroxyestrone + oxidized [NADPH--hemoprotein reductase] + H2O + H(+) [RHEA:47208]
  estrone + reduced [NADPH--hemoprotein reductase] + O2 => 4-hydroxyestrone + oxidized [NADPH--hemoprotein reductase] + H2O + H(+) [RHEA:47292]
  cholesterol + reduced [NADPH--hemoprotein reductase] + O2 => 25-hydroxycholesterol + oxidized [NADPH--hemoprotein reductase] + H2O + H(+) [RHEA:50256]
  all-trans-retinol + reduced [NADPH--hemoprotein reductase] + O2 => all-trans-retinal + oxidized [NADPH--hemoprotein reductase] + 2 H2O + H(+) [RHEA:42092]
  all-trans-retinal + reduced [NADPH--hemoprotein reductase] + O2 => all-trans-retinoate + oxidized [NADPH--hemoprotein reductase] + H2O + 2 H(+) [RHEA:42088]
  (5Z,8Z,11Z,14Z)-eicosatetraenoate + reduced [NADPH--hemoprotein reductase] + O2 => (14R,15S)-epoxy-(5Z,8Z,11Z)-eicosatrienoate + oxidized [NADPH--hemoprotein reductase] + H2O + H(+) [RHEA:49860]
  (5Z,8Z,11Z,14Z)-eicosatetraenoate + reduced [NADPH--hemoprotein reductase] + O2 => (14S,15R)-epoxy-(5Z,8Z,11Z)-eicosatrienoate + oxidized [NADPH--hemoprotein reductase] + H2O + H(+) [RHEA:49856]
  (5Z,8Z,11Z,14Z,17Z)-eicosapentaenoate + reduced [NADPH--hemoprotein reductase] + O2 => (17R,18S)-epoxy-(5Z,8Z,11Z,14Z)-eicosatetraenoate + oxidized [NADPH--hemoprotein reductase] + H2O + H(+) [RHEA:39779]
  (4Z,7Z,10Z,13Z,16Z,19Z)-docosahexaenoate + reduced [NADPH--hemoprotein reductase] + O2 => (19R,20S)-epoxy-(4Z,7Z,10Z,13Z,16Z)-docosapentaenoate + oxidized [NADPH--hemoprotein reductase] + H2O + H(+) [RHEA:52120]
  (5S)-hydroperoxy-(6E,8Z,11Z,14Z)-eicosatetraenoate => 5-oxo-(6E,8Z,11Z,14Z)-eicosatetraenoate + H2O [RHEA:48632]
  (12S)-hydroperoxy-(5Z,8Z,10E,14Z)-eicosatetraenoate => 12-oxo-(5Z,8Z,10E,14Z)-eicosatetraenoate + H2O [RHEA:37947]
  (15S)-hydroperoxy-(5Z,8Z,11Z,13E)-eicosatetraenoate => 15-oxo-(5Z,8Z,11Z,13E)-eicosatetraenoate + H2O [RHEA:48636]
  (13S)-hydroperoxy-(9Z,11E)-octadecadienoate => 13-oxo-(9Z,11E)-octadecadienoate + H2O [RHEA:48716]
  (5Z,8Z,11Z,14Z)-eicosatetraenoate + reduced [NADPH--hemoprotein reductase] + O2 => 13-hydroxy-(5Z,8Z,11Z,14Z)-eicosatetraenoate + oxidized [NADPH--hemoprotein reductase] + H2O + H(+) [RHEA:52292]
  (5Z,8Z,11Z,14Z)-eicosatetraenoate + reduced [NADPH--hemoprotein reductase] + O2 => 19-hydroxy-(5Z,8Z,11Z,14Z)-eicosatetraenoate + oxidized [NADPH--hemoprotein reductase] + H2O + H(+) [RHEA:39759]
  (9Z,12Z)-octadecadienoate + reduced [NADPH--hemoprotein reductase] + O2 => 11-hydroxy-(9Z,12Z)-octadecadienoate + oxidized [NADPH--hemoprotein reductase] + H2O + H(+) [RHEA:52284]
  Cofactors: heme
  Location: Endoplasmic reticulum membrane; Peripheral membrane protein. Microsome membrane; Peripheral membrane protein
  Evidence for the pathway: by similarity
Member: Lysosomal acid glucosylceramidase, gene Gba1, UniProt P17439, EC 3.2.1.45, 2.4.1.-, 3.2.1.-, 3.2.1.46
  a beta-D-glucosyl-(1<->1')-N-acylsphing-4-enine + H2O => an N-acylsphing-4-enine + D-glucose [RHEA:13269] PMID:24211208
  a beta-D-galactosyl-(1<->1')-N-acylsphing-4-enine + H2O => D-galactose + an N-acylsphing-4-enine [RHEA:14297]
  cholesteryl 3-beta-D-glucoside + H2O => cholesterol + D-glucose [RHEA:11956] PMID:24211208
  a beta-D-glucosyl-(1<->1')-N-acylsphing-4-enine + cholesterol <=> cholesteryl 3-beta-D-glucoside + an N-acylsphing-4-enine [RHEA:58264] PMID:24211208
  beta-D-glucosyl-(1<->1')-N-hexadecanoylsphing-4-enine + cholesterol <=> cholesteryl 3-beta-D-glucoside + N-hexadecanoylsphing-4-enine [RHEA:58316] PMID:24211208
  beta-D-glucosyl-N-(9Z-octadecenoyl)-sphing-4E-enine + cholesterol <=> N-(9Z-octadecenoyl)-sphing-4-enine + cholesteryl 3-beta-D-glucoside [RHEA:58324]
  beta-D-glucosyl-N-octanoylsphing-4E-enine + cholesterol <=> N-octanoylsphing-4-enine + cholesteryl 3-beta-D-glucoside [RHEA:70303]
  beta-D-glucosyl-N-dodecanoylsphing-4-enine + cholesterol <=> N-dodecanoylsphing-4-enine + cholesteryl 3-beta-D-glucoside [RHEA:70307]
  beta-D-glucosyl-(1<->1)-N-octadecanoylsphing-4-enine + cholesterol <=> cholesteryl 3-beta-D-glucoside + N-octadecanoylsphing-4-enine [RHEA:70311]
  beta-D-glucosyl-(1<->1')-N-(15Z-tetracosenoyl)-sphing-4-enine + cholesterol <=> N-(15Z-tetracosenoyl)-sphing-4-enine + cholesteryl 3-beta-D-glucoside [RHEA:70315]
  a beta-D-galactosyl-(1<->1')-N-acylsphing-4-enine + cholesterol <=> cholesteryl 3-beta-D-galactoside + an N-acylsphing-4-enine [RHEA:70235]
  1-(beta-D-galactosyl)-N-dodecanoylsphing-4-enine + cholesterol <=> cholesteryl 3-beta-D-galactoside + N-dodecanoylsphing-4-enine [RHEA:70255]
  a beta-D-xylosyl-(1<->1')-N-acylsphing-4-enine + cholesterol => cholesteryl 3-beta-D-xyloside + an N-acylsphing-4-enine [RHEA:70239]
  beta-D-xylosyl-(1<->1')-N-(9Z-octadecenoyl)-sphing-4-enine + cholesterol => cholesteryl 3-beta-D-xyloside + N-(9Z-octadecenoyl)-sphing-4-enine [RHEA:70251]
  Regulation: Inhibited by conduritol B epoxide/CBE.
  Location: Lysosome membrane; Peripheral membrane protein; Lumenal side
  Evidence for the pathway: experimental (PMID:24211208)
Member: Non-lysosomal glucosylceramidase, gene Gba2, UniProt Q69ZF3, EC 3.2.1.45, 2.4.1.-, 3.2.1.-, 3.2.1.46
  a beta-D-glucosyl-(1<->1')-N-acylsphing-4-enine + H2O => an N-acylsphing-4-enine + D-glucose [RHEA:13269] PMID:17080196, PMID:23250757
  a beta-D-galactosyl-(1<->1')-N-acylsphing-4-enine + H2O => D-galactose + an N-acylsphing-4-enine [RHEA:14297] PMID:32144204
  beta-D-glucosyl-(1->3)-O-lithocholate + H2O => lithocholate + D-glucose [RHEA:58344] PMID:17080196
  beta-D-glucosyl-(1->3)-O-chenodeoxycholate + H2O => chenodeoxycholate + D-glucose [RHEA:58340]
  a di-trans,poly-cis-dolichyl beta-D-glucosyl phosphate + chenodeoxycholate => beta-D-glucosyl-(1->3)-O-chenodeoxycholate + a di-trans,poly-cis-dolichyl phosphate + H(+) [RHEA:59104]
  octyl beta-D-glucose + chenodeoxycholate => beta-D-glucosyl-(1->3)-O-chenodeoxycholate + octan-1-ol [RHEA:59108]
  cholesteryl 3-beta-D-glucoside + H2O => cholesterol + D-glucose [RHEA:11956] PMID:26724485, PMID:32144204
  a beta-D-glucosyl-(1<->1')-N-acylsphing-4-enine + cholesterol <=> cholesteryl 3-beta-D-glucoside + an N-acylsphing-4-enine [RHEA:58264] PMID:26724485, PMID:32144204
  beta-D-glucosyl-N-(9Z-octadecenoyl)-sphing-4E-enine + cholesterol <=> N-(9Z-octadecenoyl)-sphing-4-enine + cholesteryl 3-beta-D-glucoside [RHEA:58324] PMID:32144204
  a beta-D-galactosyl-(1<->1')-N-acylsphing-4-enine + cholesterol <=> cholesteryl 3-beta-D-galactoside + an N-acylsphing-4-enine [RHEA:70235] PMID:32144204
  1-(beta-D-galactosyl)-N-dodecanoylsphing-4-enine + cholesterol <=> cholesteryl 3-beta-D-galactoside + N-dodecanoylsphing-4-enine [RHEA:70255]
  Regulation: Enzymatic activity is dependent on membrane association and requires the presence of lipids (PubMed:23250757). Inhibited by N-(adamantanemethyloxypentyl)-deoxynojirimycin/AMP-DNM (PubMed:26724485). Inhibited by its product sphingosine/N-acylsphing-4-enine in a feedback loop (PubMed:28258214). Also inhibited by other non-acetylated sphingoid bases and their derivatives but not by sphingosine-1-phosphate and complex sphingolipids (PubMed:28258214).
  Location: Endoplasmic reticulum membrane; Peripheral membrane protein; Cytoplasmic side. Golgi apparatus membrane; Peripheral membrane protein; Cytoplasmic side
  Function: Non-lysosomal glucosylceramidase that catalyzes the hydrolysis of glucosylceramides/GlcCers (such as beta-D-glucosyl-(1<->1')-N-acylsphing-4-enine) to free glucose and ceramides (such as N-acylsphing-4-enine) (PubMed:17080196, PubMed:23250757). GlcCers are membrane glycosphingolipids that have a wide intracellular distribution (PubMed:23250757). They are the main precursors of more complex glycosphingolipids that play a role in cellular growth, differentiation, adhesion, signaling, cytoskeletal dynamics and membrane properties (PubMed:25803043). Also involved in the transglucosylation of cholesterol, transferring glucose from GlcCer, thereby modifying its water solubility and biological properties (PubMed:26724485, PubMed:32144204). Under specific conditions, may catalyze the reverse reaction, transferring glucose from cholesteryl-3-beta-D-glucoside to ceramide (such as N-acylsphing-4-enine) (PubMed:26724485, PubMed:32144204). May play a role in the metabolism of bile acids (PubMed:17080196). Able to hydrolyze bile acid 3-O-glucosides as well as to produce bile acid-glucose conjugates thanks to a bile acid glucosyl transferase activity (PubMed:17080196). Catalyzes the hydrolysis of galactosylceramides/GalCers (such as beta-D-galactosyl-(1<->1')-N-acylsphing-4-enine), as well as galactosyl transfer between GalCers and cholesterol in vitro with lower activity compared with their activity against GlcCers (PubMed:32144204).
  Evidence for the pathway: experimental (PMID:26724485, PMID:32144204)
Member: Steroidogenic acute regulatory protein, mitochondrial, gene Star, UniProt P51557
  cholesterol(in) = cholesterol(out) [RHEA:39747]
  Location: Mitochondrion outer membrane. Mitochondrion matrix
  Evidence for the pathway: by similarity
